N,1-dihexadecanoyl-2-(9Z,12Z-octadecadienoyl)-sn-glycero-3-phosphoethanolamine + H2O = N,1-dihexadecanoyl-sn-glycero-3-phosphoethanolamine + (9Z,12Z)-octadecadienoate + H(+)
Rhea reaction RHEA:56424

Participants:
- N,1-dihexadecanoyl-2-(9Z,12Z-octadecadienoyl)-sn-glycero-3-phosphoethanolamine [N,1-dipalmitoyl-2-linoleoyl-sn-glycero-3-phosphoethanolamine(1−)]: CHEBI:85334; formula C55H103NO9P, charge -1; SMILES CCCCC/C=C\C/C=C\CCCCCCCC(=O)O[C@H](COC(=O)CCCCCCCCCCCCCCC)COP(=O)([O-])OCCNC(=O)CCCCCCCCCCCCCCC
- H2O [water]: CHEBI:15377; formula H2O, charge 0; SMILES O
- N,1-dihexadecanoyl-sn-glycero-3-phosphoethanolamine [N,1-dipalmitoyl-sn-glycero-3-phosphoethanolamine(1−)]: CHEBI:85335; formula C37H73NO8P, charge -1; SMILES CCCCCCCCCCCCCCCC(=O)NCCOP(=O)([O-])OC[C@H](O)COC(=O)CCCCCCCCCCCCCCC
- (9Z,12Z)-octadecadienoate [linoleate]: CHEBI:30245; formula C18H31O2, charge -1; SMILES CCCCC/C=C\C/C=C\CCCCCCCC(=O)[O-]
- H(+) [hydron]: CHEBI:15378; formula H, charge 1; SMILES [H+]
Reaction SMILES (left to right): CCCCC/C=C\C/C=C\CCCCCCCC(=O)O[C@H](COC(=O)CCCCCCCCCCCCCCC)COP(=O)([O-])OCCNC(=O)CCCCCCCCCCCCCCC.[H]O[H]>>CCCCCCCCCCCCCCCC(=O)NCCOP(=O)([O-])OC[C@H](O)COC(=O)CCCCCCCCCCCCCCC.CCCCC/C=C\C/C=C\CCCCCCCC(=O)[O-].[H+]
Status: approved, chemically balanced.
Specific form of: an N-acyl-1,2-diacyl-sn-glycero-3-phosphoethanolamine + H2O = N,1-diacyl-sn-glycero-3-phosphoethanolamine + a fatty acid + H(+) (RHEA:45460)

Enzymes curated in Swiss-Prot (10 proteins, 10 organisms):
- Rattus norvegicus (Rat): Pla2g1b, Phospholipase A2 (P04055; physiological direction left-to-right; experimental; PMID:14998370)
- Bos taurus (Bovine): PLA2G1B, Phospholipase A2 (P00593; physiological direction left-to-right; by similarity)
- Canis lupus familiaris (Dog) (Canis familiaris): PLA2G1B, Phospholipase A2 (P06596; physiological direction left-to-right; by similarity)
- Cavia porcellus (Guinea pig): PLA2G1B, Phospholipase A2 (P43434; physiological direction left-to-right; by similarity)
- Equus caballus (Horse): PLA2G1B, Phospholipase A2 (P00594; physiological direction left-to-right; by similarity)
- Homo sapiens (Human): PLA2G1B, Phospholipase A2 (P04054; physiological direction left-to-right; by similarity)
- Mus musculus (Mouse): Pla2g1b, Phospholipase A2 (Q9Z0Y2; physiological direction left-to-right; by similarity)
- Oryctolagus cuniculus (Rabbit): PLA2G1B, Phospholipase A2 (Q7M334; physiological direction left-to-right; by similarity)
- Ovis aries (Sheep): PLA2G1B, Phospholipase A2 (P14419; physiological direction left-to-right; by similarity)
- Sus scrofa (Pig): PLA2G1B, Phospholipase A2, major isoenzyme (P00592; physiological direction left-to-right; by similarity)

Literature: PMID:14998370
